# Lnx1-Jam4-Numb complex

Organism: Mus musculus
Source: CORUM
Cell line: COS-7 cells
Purification: pull down
Reference: PMID 16832352

Numb is necessary for the LNX1-mediated endocytosis of JAM4.

Subunits (3):
- Numb (NUMB endocytic adaptor protein): Protein numb homolog
- Lnx1 (ligand of numb-protein X 1): E3 ubiquitin-protein ligase LNX
- Igsf5 (immunoglobulin superfamily, member 5): Immunoglobulin superfamily member 5

Functions: protein binding; endocytosis
